Reaction: N-Carbobenzoxy-L-tyrosine + 4-nitrophenol = N-Carbobenzoxy-L-tyrosine p-nitrophenyl ester + H2O
Not balanced or not checked.

The same reaction in each source database:
- SABIO-RK: H2O + N-Carbobenzoxy-L-tyrosine p-nitrophenyl ester = p-Nitrophenol + N-Carbobenzoxy-L-tyrosine

Names: palmitoyl-CoA hydrolase
EC numbers: 3.1.2.2 (palmitoyl-CoA hydrolase)
Source identifiers: SABIO-RK 10176
MetaNetX MNXR129492
